Pathway figure: Brain reward circuitry involved in central effects of sweeteners
Paper: Neuroendocrine and Metabolic Effects of Low-Calorie and Non-Calorie Sweeteners. Eleonora Moriconi, et al. Front Endocrinol (Lausanne). 2020;11:444. PMC7378387, F1

Caption: Brain reward circuitry involved in central effects of sweeteners. The dopaminergic pathway is strictly involved in hedonic processes (“liking”), reinforcement (“learning”), and motivation (“wanting”). Midbrain dopaminergic circuits include Lateral Hypothalamus (LHA), Ventral Tegmental Area (VTA), and Nucleus Accumbens (NAc). Dopamine release is driven by orexin (ORX) peptides and melanin-concentrating hormone (MCH) secreted by LHA. In particular, ORX and MCH neurons from LHA project to VTA, where Orx peptides and MCH mediate the activation of dopamine (DA) neurons and increase the release of DA in projection areas such as the NAc. It has been established that dopamine reward pathway response induced by caloric sweeteners consumption, such as sucrose, is greater compared to non-calorie sweetener sucralose. Interestingly, a preclinical study provided evidence that MCH neurons account for the natural preference for sucrose over sucralose and that such effect can be reversed by stimulating MCH neurons with light. This suggests that non calorie-sweeteners require additional stimuli to obtain the same rewarding effect of sucrose.
